Pathway figure: Ponatinib exerts anti-angiogenic effects in the zebrafish and human umbilical vein endothelial cells via blocking VEGFR signaling pathway
Paper: Ponatinib exerts anti-angiogenic effects in the zebrafish and human umbilical vein endothelial cells via blocking VEGFR signaling pathway. Nana Ai, et al. Oncotarget. 2018 Aug 10;9(62):31958-31970. PMC6112840, Figure 8
Automatic matches of the figure's words to Homo sapiens gene names (unchecked): ACTC1, ACTA2, ACTB, ACTA1, ACTG1, MAPK13, ACTG2, MAPK11, MAPK12, NOS3, MAPK1, MAPK14, FLT1, KDR, AKT1, MAPK3, PGF, VEGFB, VEGFD, AKT2, VEGFA, AKT3, FLT4, VEGFC

Caption: . Schematic illustration of potential action mechanisms of Ponatinib in angiogenesis.
